# yjbQR

Organism: Escherichia coli K-12 MG1655
Source: RegulonDB 14.5
Location: 4270238-4271014, forward strand
Promoter sequences: the transcription start is the capital letter

Genes in order:
1. yjbQ (b4056): PF01894 family protein YjbQ
2. yjbR (b4057): PF04237 family protein YjbR

Transcription units:
- yjbQ, yjbR, from promoter yjbQp, start -24 from yjbQ, sequence cgaatgctgtttttttaatcacacctttatcctttcgctgtcttgctgcaaactgattaaGagagttttatcaaggagcag; activated by GadE; ends at a mapped terminator. Weak evidence.
